Szappanos2011_GeneticInteractionNetwork_YeastMetabolism (BioModels MODEL1107190000): Sphingolipid Metabolism
Organism: Saccharomyces cerevisiae
63 reactions and 21 genes.

reaction | equation | compartment | EC | gene rule | PMID
SBPP1er: sphingoid base phosphate phosphatase sphinganine 1 phosphatase endoplasmic reticulum | H2O + Sphinganine 1 phosphate -> Phosphate + Sphinganine | endoplasmic_Reticulum | 3.1.3, 3.1.3.-, 3.1.3.4 | LCB3 or YSR3 | -
CERS124er: Ceramide 1 synthase 24C endoplasmic reticular | Sphinganine + tetracosanoyl CoA n C240CoA -> Ceramide 1 Sphinganinen C240 + Coenzyme A + H | endoplasmic_Reticulum | - | LAG1 or LAC1 or YDC1 | -
CERASE124er: alkaline ceramidase ceramide 1 endoplasmic reticulum | Ceramide 1 Sphinganinen C240 + Coenzyme A + H -> Sphinganine + tetracosanoyl CoA n C240CoA | endoplasmic_Reticulum | - | YDC1 | -
CERS126er: Ceramide 1 synthase 26C endoplasmic reticular | Hexacosanoyl CoA n C260CoA + Sphinganine -> Ceramide 1 Sphinganinen C260 + Coenzyme A + H | endoplasmic_Reticulum | - | LAG1 or LAC1 or YDC1 | -
CERASE126er: alkaline ceramidase ceramide 1 endoplasmic reticulum | Ceramide 1 Sphinganinen C260 + Coenzyme A + H -> Hexacosanoyl CoA n C260CoA + Sphinganine | endoplasmic_Reticulum | - | YDC1 | -
CERS226er: Ceramide 2 synthase 26C endoplasmic reticular | Hexacosanoyl CoA n C260CoA + Phytosphingosine -> Ceramide 2 Phytosphingosinen C260 + Coenzyme A + H | endoplasmic_Reticulum | - | LAG1 or LAC1 or YPC1 | -
CERASE226er: alkaline ceramidase ceramide 2 endoplasmic reticulum | Ceramide 2 Phytosphingosinen C260 + Coenzyme A + H -> Hexacosanoyl CoA n C260CoA + Phytosphingosine | endoplasmic_Reticulum | - | YDC1 or YPC1 | -
CERS224er: Ceramide 2 synthase 24C endoplasmic reticular | Phytosphingosine + tetracosanoyl CoA n C240CoA -> Ceramide 2 Phytosphingosinen C240 + Coenzyme A + H | endoplasmic_Reticulum | - | LAG1 or LAC1 or YPC1 | -
CERASE224er: alkaline ceramidase ceramide 2 endoplasmic reticulum | Ceramide 2 Phytosphingosinen C240 + Coenzyme A + H -> Phytosphingosine + tetracosanoyl CoA n C240CoA | endoplasmic_Reticulum | - | YDC1 or YPC1 | -
SBPP2er: sphingoid base phosphate phosphatase phytosphingosine 1 phosphate endoplasmic reticulum | H2O + Phytosphingosine 1 phosphate -> Phosphate + Phytosphingosine | endoplasmic_Reticulum | 3.1.3 | LCB3 or YSR3 | -
SERPT: serine C palmitoyltransferase | H + Palmitoyl CoA n C160CoA + L Serine -> 3 Dehydrosphinganine + CO2 + Coenzyme A | cytosol | 2.3.1.50 | (LCB2 and LCB1) and TSC3 | -
3DSPHR: 3 Dehydrosphinganine reductase | 3 Dehydrosphinganine + H + Nicotinamide adenine dinucleotide phosphate reduced -> Nicotinamide adenine dinucleotide phosphate + Sphinganine | cytosol | 1.1.1.102 | TSC10 | -
CERS124: Ceramide 1 synthase 24C | Sphinganine + tetracosanoyl CoA n C240CoA -> Ceramide 1 Sphinganinen C240 + Coenzyme A + H | cytosol | - | LAC1 or LAG1 | -
CERH124: Ceramide 1 hydroxylase 24C | Ceramide 1 Sphinganinen C240 + H + Nicotinamide adenine dinucleotide phosphate reduced + O2 -> Ceramide 2 Phytosphingosinen C240 + H2O + Nicotinamide adenine dinucleotide phosphate | cytosol | - | SUR2 | -
CERS324: Ceramide 3 synthase 24C | Ceramide 2 Phytosphingosinen C240 + H + Nicotinamide adenine dinucleotide phosphate reduced + O2 -> Ceramide 3 Phytosphingosinen C240OH + H2O + Nicotinamide adenine dinucleotide phosphate | cytosol | - | SCS7 | -
IPCS324_SC: Inositol phosphorylceramide synthase ceramide 3 24C yeast specific | Ceramide 3 Phytosphingosinen C240OH + 0.01 phosphatidyl 1D myo inositol yeast specific -> 0.01 1 2 Diacylglycerol yeast specific + 0.01 Inositol phosphorylceramide ceramide 3 24C yeast specific | cytosol | - | AUR1 | -
IPC324PLC_SC: inositol phosphorylceramide ceramide 3 24C phospholipase C | H2O + 0.01 Inositol phosphorylceramide ceramide 3 24C yeast specific -> Ceramide 3 Phytosphingosinen C240OH + H + 1D myo Inositol 1 phosphate | cytosol | - | ISC1 | -
MIPCS324_SC: mannose inositol phosphorylceramide synthase ceramide 3 24C yeast specific | GDP D mannose + 0.01 Inositol phosphorylceramide ceramide 3 24C yeast specific -> GDP + H + 0.01 mannose inositol phosphorylceramide ceramide 3 24C yeast specific | cytosol | - | (CSG2 and SUR1) or (CSG2 and CSH1) | -
MIP2CS324_SC: mannose inositol P 2 ceramide synthase ceramide 3 24C yeast specific | 0.01 mannose inositol phosphorylceramide ceramide 3 24C yeast specific + 0.01 phosphatidyl 1D myo inositol yeast specific -> 0.01 1 2 Diacylglycerol yeast specific + 0.01 mannose inositol P 2 ceramide ceramide 3 24C yeast specific | cytosol | - | IPT1 | -
MIP2C324PLC_SC: Mannose inositol P 2 ceramide ceramide 3 24C phospholipase C | H2O + 0.01 mannose inositol P 2 ceramide ceramide 3 24C yeast specific -> Ceramide 3 Phytosphingosinen C240OH + H + Mannose inositol P 2 | cytosol | - | ISC1 | -
MIPC324PLC_SC: Mannose inositol phosphorylceramide ceramide 3 24C phospholipase C | H2O + 0.01 mannose inositol phosphorylceramide ceramide 3 24C yeast specific -> Ceramide 3 Phytosphingosinen C240OH + H + mannose 1D myo Inositol 1 phosphate | cytosol | - | ISC1 | -
IPCS224_SC: Inositol phosphorylceramide synthase ceramide 2 24C yeast specific | Ceramide 2 Phytosphingosinen C240 + 0.01 phosphatidyl 1D myo inositol yeast specific -> 0.01 1 2 Diacylglycerol yeast specific + 0.01 Inositol phosphorylceramide ceramide 2 24C yeast specific | cytosol | - | AUR1 | -
IPC224PLC_SC: inositol phosphorylceramide ceramide 2 24C phospholipase C | H2O + 0.01 Inositol phosphorylceramide ceramide 2 24C yeast specific -> Ceramide 2 Phytosphingosinen C240 + H + 1D myo Inositol 1 phosphate | cytosol | - | ISC1 | -
MIPCS224_SC: mannose inositol phosphorylceramide synthase ceramide 2 24C yeast specific | GDP D mannose + 0.01 Inositol phosphorylceramide ceramide 2 24C yeast specific -> GDP + H + 0.01 mannose inositol phosphorylceramide ceramide 2 24C yeast specific | cytosol | - | (CSG2 and SUR1) or (CSG2 and CSH1) | -
MIP2CS224_SC: mannose inositol P 2 ceramide synthase ceramide 2 26C yeast specific | 0.01 mannose inositol phosphorylceramide ceramide 2 24C yeast specific + 0.01 phosphatidyl 1D myo inositol yeast specific -> 0.01 1 2 Diacylglycerol yeast specific + 0.01 mannose inositol P 2 ceramide ceramide 2 24C yeast specific | cytosol | - | IPT1 | -
MIP2C224PLC_SC: Mannose inositol P 2 ceramide ceramide 2 24C phospholipase C | H2O + 0.01 mannose inositol P 2 ceramide ceramide 2 24C yeast specific -> Ceramide 2 Phytosphingosinen C240 + H + Mannose inositol P 2 | cytosol | - | ISC1 | -
MIPC224PLC_SC: Mannose inositol phosphorylceramide ceramide 2 24C phospholipase C | H2O + 0.01 mannose inositol phosphorylceramide ceramide 2 24C yeast specific -> Ceramide 2 Phytosphingosinen C240 + H + mannose 1D myo Inositol 1 phosphate | cytosol | - | ISC1 | -
CERS2_24: Ceramide 2 synthase 24C | Ceramide 1 Sphinganinen C240 + H + Nicotinamide adenine dinucleotide phosphate reduced + O2 -> Ceramide 2 Sphinganinen C240OH + H2O + Nicotinamide adenine dinucleotide phosphate | cytosol | - | SCS7 | -
IPCS124_SC: Inositol phosphorylceramide synthase ceramide 1 24C yeast specific | Ceramide 1 Sphinganinen C240 + 0.01 phosphatidyl 1D myo inositol yeast specific -> 0.01 1 2 Diacylglycerol yeast specific + 0.01 Inositol phosphorylceramide ceramide 1 24C yeast specific | cytosol | - | AUR1 | -
IPC124PLC_SC: inositol phosphorylceramide ceramide 1 24C phospholipase C | H2O + 0.01 Inositol phosphorylceramide ceramide 1 24C yeast specific -> Ceramide 1 Sphinganinen C240 + H + 1D myo Inositol 1 phosphate | cytosol | - | ISC1 | -
MIPCS124_SC: mannose inositiol phophorylceramide synthase ceramide 1 24C yeast specific | GDP D mannose + 0.01 Inositol phosphorylceramide ceramide 1 24C yeast specific -> GDP + H + 0.01 mannose inositol phosphorylceramide ceramide 1 24C yeast specific | cytosol | - | (CSG2 and SUR1) or (CSG2 and CSH1) | -
MIP2CS124_SC: mannose inositol P 2 ceramide synthase ceramide 1 24C yeast specific | 0.01 mannose inositol phosphorylceramide ceramide 1 24C yeast specific + 0.01 phosphatidyl 1D myo inositol yeast specific -> 0.01 1 2 Diacylglycerol yeast specific + 0.01 mannose inositol P 2 ceramide ceramide 1 24C yeast specific | cytosol | - | IPT1 | -
MIP2C124PLC_SC: Mannose inositol P 2 ceramide ceramide 1 24C phospholipase C | H2O + 0.01 mannose inositol P 2 ceramide ceramide 1 24C yeast specific -> Ceramide 1 Sphinganinen C240 + H + Mannose inositol P 2 | cytosol | - | ISC1 | -
MIPC124PLC_SC: Mannose inositol phosphorylceramide ceramide 1 24C phospholipase C | H2O + 0.01 mannose inositol phosphorylceramide ceramide 1 24C yeast specific -> Ceramide 1 Sphinganinen C240 + H + mannose 1D myo Inositol 1 phosphate | cytosol | - | ISC1 | -
CERS126: Ceramide 1 synthase 26C | Hexacosanoyl CoA n C260CoA + Sphinganine -> Ceramide 1 Sphinganinen C260 + Coenzyme A + H | cytosol | - | LAC1 or LAG1 | -
CERH126: Ceramide 1 hydroxylase 26C | Ceramide 1 Sphinganinen C260 + H + Nicotinamide adenine dinucleotide phosphate reduced + O2 -> Ceramide 2 Phytosphingosinen C260 + H2O + Nicotinamide adenine dinucleotide phosphate | cytosol | - | SUR2 | -
CERS326: Ceramide 3 synthase 26C | Ceramide 2 Phytosphingosinen C260 + H + Nicotinamide adenine dinucleotide phosphate reduced + O2 -> Ceramide 3 Phytosphingosinen C260OH + H2O + Nicotinamide adenine dinucleotide phosphate | cytosol | - | SCS7 | -
IPCS326_SC: Inositol phosphorylceramide synthase ceramide 3 26C yeast specific | Ceramide 3 Phytosphingosinen C260OH + 0.01 phosphatidyl 1D myo inositol yeast specific -> 0.01 1 2 Diacylglycerol yeast specific + 0.01 Inositol phosphorylceramide ceramide 3 26C yeast specific | cytosol | - | AUR1 | -
IPC326PLC_SC: inositol phosphorylceramide ceramide 3 26C phospholipase C | H2O + 0.01 Inositol phosphorylceramide ceramide 3 26C yeast specific -> Ceramide 3 Phytosphingosinen C260OH + H + 1D myo Inositol 1 phosphate | cytosol | - | ISC1 | -
MIPCS326_SC: mannose inositol phosphorylceramide synthase ceramide 3 26C yeast specific | GDP D mannose + 0.01 Inositol phosphorylceramide ceramide 3 26C yeast specific -> GDP + H + 0.01 mannose inositol phosphorylceramide ceramide 3 26C | cytosol | - | (CSG2 and SUR1) or (CSG2 and CSH1) | -
MIP2CS326_SC: mannose inositol P 2 ceramide synthase ceramide 3 26C yeast specific | 0.01 mannose inositol phosphorylceramide ceramide 3 26C + 0.01 phosphatidyl 1D myo inositol yeast specific -> 0.01 1 2 Diacylglycerol yeast specific + 0.01 mannose inositol P 2 ceramide ceramide 3 26C yeast specific | cytosol | - | IPT1 | -
MIP2C326PLC_SC: Mannose inositol P 2 ceramide ceramide 3 26C phospholipase C | H2O + 0.01 mannose inositol P 2 ceramide ceramide 3 26C yeast specific -> Ceramide 3 Phytosphingosinen C260OH + H + Mannose inositol P 2 | cytosol | - | ISC1 | -
MIPC326PLC_SC: Mannose inositol phosphorylceramide ceramide 3 26C phospholipase C | H2O + 0.01 mannose inositol phosphorylceramide ceramide 3 26C -> Ceramide 3 Phytosphingosinen C260OH + H + mannose 1D myo Inositol 1 phosphate | cytosol | - | ISC1 | -
IPCS226_SC: Inositol phosphoryceramide synthase ceramide 2 26C yeast specific | Ceramide 2 Phytosphingosinen C260 + 0.01 phosphatidyl 1D myo inositol yeast specific -> 0.01 1 2 Diacylglycerol yeast specific + 0.01 Inositol phosphorylceramide ceramide 2 26C yeast specific | cytosol | - | AUR1 | -
IPC226PLC_SC: inositol phosphorylceramide ceramide 2 26C phospholipase C | H2O + 0.01 Inositol phosphorylceramide ceramide 2 26C yeast specific -> Ceramide 2 Phytosphingosinen C260 + H + 1D myo Inositol 1 phosphate | cytosol | - | ISC1 | -
MIPCS226_SC: mannose inositol phosphorylceramide synthase ceramide 2 26C yeast specific | GDP D mannose + 0.01 Inositol phosphorylceramide ceramide 2 26C yeast specific -> GDP + H + 0.01 mannose inositol phosphorylceramide ceramide 2 26C yeast specific | cytosol | - | (CSG2 and SUR1) or (CSG2 and CSH1) | -
MIP2CS226_SC: mannose inositol P 2 ceramide synthase ceramide 2 24C yeast specific | 0.01 mannose inositol phosphorylceramide ceramide 2 26C yeast specific + 0.01 phosphatidyl 1D myo inositol yeast specific -> 0.01 1 2 Diacylglycerol yeast specific + 0.01 mannose inositol P 2 ceramide ceramide 2 26C yeast specific | cytosol | - | IPT1 | -
MIP2C226PLC_SC: Mannose inositol P 2 ceramide ceramide 2 26C phospholipase C | H2O + 0.01 mannose inositol P 2 ceramide ceramide 2 26C yeast specific -> Ceramide 2 Phytosphingosinen C260 + H + Mannose inositol P 2 | cytosol | - | ISC1 | -
MIPC226PLC_SC: Mannose inositol phosphorylceramide ceramide 2 26C phospholipase C | H2O + 0.01 mannose inositol phosphorylceramide ceramide 2 26C yeast specific -> Ceramide 2 Phytosphingosinen C260 + H + mannose 1D myo Inositol 1 phosphate | cytosol | - | ISC1 | -
CERS2_26: Ceramide 2 synthase 26C | Ceramide 1 Sphinganinen C260 + H + Nicotinamide adenine dinucleotide phosphate reduced + O2 -> Ceramide 2 Sphinganinen C260OH + H2O + Nicotinamide adenine dinucleotide phosphate | cytosol | - | SCS7 | -
IPCS126_SC: Inositol phosphorylceramide synthase ceramide 1 26C yeast specific | Ceramide 1 Sphinganinen C260 + 0.01 phosphatidyl 1D myo inositol yeast specific -> 0.01 1 2 Diacylglycerol yeast specific + 0.01 Inositol phosphorylceramide ceramide 1 26C yeast specific | cytosol | - | AUR1 | -
IPC126PLC_SC: inositol phosphorylceramide ceramide 1 26C phospholipase C | H2O + 0.01 Inositol phosphorylceramide ceramide 1 26C yeast specific -> Ceramide 1 Sphinganinen C260 + H + 1D myo Inositol 1 phosphate | cytosol | - | ISC1 | -
MIPCS126_SC: mannose inositol phosphorylceramide synthase ceramide 1 26C yeast specific | GDP D mannose + 0.01 Inositol phosphorylceramide ceramide 1 26C yeast specific -> GDP + H + 0.01 mannose inositol phosphorylceramide ceramide 1 26C yeast specific | cytosol | - | (CSG2 and SUR1) or (CSG2 and CSH1) | -
MIP2CS126_SC: mannose inositol P 2 ceramide synthase ceramide 1 26C yeast specific | 0.01 mannose inositol phosphorylceramide ceramide 1 26C yeast specific + 0.01 phosphatidyl 1D myo inositol yeast specific -> 0.01 1 2 Diacylglycerol yeast specific + 0.01 mannose inositol P 2 ceramide ceramide 1 26C yeast specific | cytosol | - | IPT1 | -
MIP2C126PLC_SC: Mannose inositol P 2 ceramide ceramide 1 26C phospholipase C | H2O + 0.01 mannose inositol P 2 ceramide ceramide 1 26C yeast specific -> Ceramide 1 Sphinganinen C260 + H + Mannose inositol P 2 | cytosol | - | ISC1 | -
MIPC126PLC_SC: Mannose inositol phosphorylceramide ceramide 1 26C phospholipase C | H2O + 0.01 mannose inositol phosphorylceramide ceramide 1 26C yeast specific -> Ceramide 1 Sphinganinen C260 + H + mannose 1D myo Inositol 1 phosphate | cytosol | - | ISC1 | -
PSPHS: Phytosphingosine synthesis | H + Nicotinamide adenine dinucleotide phosphate reduced + O2 + Sphinganine -> H2O + Nicotinamide adenine dinucleotide phosphate + Phytosphingosine | cytosol | 1.14.13.169 | SUR2 | -
CERS224: Ceramide 2 synthase 24C | Phytosphingosine + tetracosanoyl CoA n C240CoA -> Ceramide 2 Phytosphingosinen C240 + Coenzyme A + H | cytosol | - | LAC1 or LAG1 | -
CERS226: Ceramide 2 synthase 26C | Hexacosanoyl CoA n C260CoA + Phytosphingosine -> Ceramide 2 Phytosphingosinen C260 + Coenzyme A + H | cytosol | - | LAC1 or LAG1 | -
SLCBK2: sphingolipid long chain base kinase phytosphingosine | ATP + Phytosphingosine -> ADP + H + Phytosphingosine 1 phosphate | cytosol | 2.7.1.91 | LCB4 or LCB5 | -
PSPHPL: phytosphingosine phosphate lyase | Phytosphingosine 1 phosphate -> 2 Hydroxy hexadecanal + Ethanolamine phosphate | cytosol | 4.1.2.27 | DPL1 | -
SLCBK1: sphingolipid long chain base kinase sphinganine | ATP + Sphinganine -> ADP + H + Sphinganine 1 phosphate | cytosol | 2.7.1.91 | LCB5 or LCB4 | -
SPHPL: sphinganine phosphate lyase | Sphinganine 1 phosphate -> Ethanolamine phosphate + Hexadecanal | cytosol | 4.1.2.27 | DPL1 | -

Genes: TSC10, YDC1, YPC1, SUR2, LAC1, LAG1, SCS7, ISC1, AUR1, IPT1, CSG2, SUR1, CSH1, DPL1, LCB3, YSR3, LCB2, LCB1, TSC3, LCB5, LCB4